Organism: Homo sapiens
Source: Wang, location

Members (348):
- ABL1, ACIN1, AHR, AIFM1, AIP, AKT1, ANP32A, APEX1, ARHGEF7, ARNT, ASCL1, ATF1, ATF2, ATF3, ATM, BAX, BCL2, BCL9, BIRC7, BRD7, CABIN1, CAD, CAMK1, CAPN2, CARM1, CASP8AP2, CBY1, CCNA2, CCND1, CCND2, CCND3, CCNE1, CCNH, CDH1, CDK1, CDK2, CDK4, CDK6, CDK7, CDK9, CDX1, CEBPA, CEBPB, CIR1, CITED1, CLK1, CREB1, CREBBP, CREM, CRYAB
- CSNK2A1, CTBP1, CTBP2, CTCF, CTNNB1, CTNNBIP1, CTNND1, DCP1A, DDIT3, DDX20, DEDD, DFFB, DUSP2, E2F1, E2F4, E2F5, EGR1, EGR2, EGR3, EIF4E, EIF4EBP3, EIF6, ELAVL1, ELF3, ELK1, ELK3, ELK4, EP300, EREG, ESR2, ETS1, ETS2, ETV3, ETV4, ETV5, FHL1, FHL2, FHL5, FOS, FOSB, FOXG1, FOXH1, FOXO1, FOXO3, GALNS, GATA1, GATA3, GATA4, GDNF, GLI1
- GLI2, GLI3, GTF2B, GTF2F1, GTF2F2, GTF2H1, GTF3A, H1-5, H3-4, H3C15, HAND1, HAND2, HAT1, HDAC1, HDAC2, HDAC3, HDAC9, HES1, HES5, HES6, HEY1, HEY2, HIF1A, HINT1, HIVEP3, HMGB1, HMGB2, HMGN1, HNF4A, HOXA9, HSP90AA1, HSPA8, HUS1, ID1, ID2, ID3, ID4, IL12A, IRF3, IRF6, IRF9, ITCH, JUN, JUNB, JUND, KAT2B, KAT5, KAT7, KCNIP3, KIF17
- KLF11, KPNA2, KPNB1, LEF1, LMNA, LMNB1, LMNB2, MAF, MAML1, MAML2, MAML3, MAPK1, MAPK14, MAPK3, MAPK7, MAPK8, MAPK9, MAPKAPK2, MBD3, MDM2, MED1, MED13L, MEF2A, MEF2B, MEF2C, MEF2D, MET, MITF, MKNK2, MLXIPL, MRTFA, MTA2, MTOR, MYB, MYC, MYF5, MYF6, MYOD1, MYOG, NCOA2, NCOA3, NCOA4, NCOR1, NCOR2, NFATC1, NFKB1, NFYA, NFYB, NFYC, NKX2-5
- NME1, NOTCH1, NR0B1, NR0B2, NR1H2, NR1H4, NR1I3, NR2C2, NR3C1, NR4A1, NR5A1, NRIP1, NSD1, NTHL1, NUP153, NUP214, PARK7, PATZ1, PAX2, PAX5, PAX8, PCNA, PELP1, PGR, PHB2, PIAS1, PIAS2, PIAS3, PIAS4, PIK3C2B, PIN1, PITX2, PKLR, PLK3, PLSCR1, POLR1B, POLR2A, POU2F1, POU2F2, PPARD, PPARGC1A, PPP1R13B, PPP2CA, PPP3R2, PRDX2, PRKCA, PRKDC, PTK6, PTMA, PYGO1
- RAD1, RAD17, RAD9A, RAN, RANBP9, RARA, RASD1, RB1, RBBP7, RBL1, RBL2, RBPJ, RELA, RERE, RING1, RNF4, RORC, RPS6, RPS6KA2, RPS6KA4, RPS6KA5, RPS6KB1, RUNX1, RUNX2, RUVBL1, RXRA, SALL1, SAP18, SAP30, SENP1, SENP2, SEPTIN4, SET, SIN3A, SKI, SKIL, SMAD2, SMAD3, SMAD4, SMARCA4, SMURF2, SNAI1, SNCA, SNIP1, SNRPD2, SNW1, SOX1, SP1, SP3, SPDEF
- SPEN, SPRY1, SRA1, SRF, SRY, STAT1, STAT2, STAT3, STAT5A, STAT5B, STAT6, STK36, SUFU, SUMO1, SVIL, TAF1, TBP, TBR1, TBX2, TCF12, TCF3, TCF7, TCF7L2, TEP1, TERT, TFAP2A, TFDP1, TFDP2, TGIF1, THRA, TLE1, TLE5, TMBIM6, TMF1, TNIP1, TNKS, TOB1, TOP2A, TP53, TP53BP1, TSHZ1, TWIST1, VDR, WDR12, YY1, ZBTB7A, ZEB1, ZEB2

Category: Nucleus